Pathway: L-histidine biosynthesis
Organism: Phenylobacterium zucineum (strain HLK1)

Class: Amino-acid biosynthesis

Sub-pathway: L-histidine from 5-phospho-alpha-D-ribose 1-diphosphate
Step 6 of 9: Imidazoleglycerol-phosphate dehydratase, gene hisB (PHZ_c0040), UniProt B4RBJ4, EC 4.2.1.19
  D-erythro-1-(imidazol-4-yl)glycerol 3-phosphate = 3-(imidazol-4-yl)-2-oxopropyl phosphate + H2O [RHEA:11040]
  Location: Cytoplasm
  Evidence for the pathway: by sequence model
